C-to-U editosome complex
Type: complex
Organism: Homo sapiens
Identifier: SIGNOR-C611
Members: A1CF, SYNCRIP, HNRNPAB, APOBEC1

Curated causal relations that act on it:
A1CF (APOBEC1 complementation factor) is a component of C-to-U editosome complex (complex).
  Evidence (PMID 12881431; Homo sapiens): The C to U editing of apolipoprotein B (apoB) mRNA is mediated by a minimal complex composed of an RNA-binding cytidine deaminase (APOBEC1) and a complementing specificity factor (ACF). This editing generates a premature termination codon and a truncated open reading frame. We demonstrate that the APOBEC1-ACF holoenzyme mediates a multifunctional cycle.

APOBEC1 (C->U-editing enzyme APOBEC-1) is a component of C-to-U editosome complex (complex).
  Evidence (PMID 12881431; Homo sapiens): The C to U editing of apolipoprotein B (apoB) mRNA is mediated by a minimal complex composed of an RNA-binding cytidine deaminase (APOBEC1) and a complementing specificity factor (ACF). This editing generates a premature termination codon and a truncated open reading frame. We demonstrate that the APOBEC1-ACF holoenzyme mediates a multifunctional cycle.

HNRNPAB (Heterogeneous nuclear ribonucleoprotein A/B) is a component of C-to-U editosome complex (complex).
  Evidence (PMID 12881431; Homo sapiens): The C to U editing of apolipoprotein B (apoB) mRNA is mediated by a minimal complex composed of an RNA-binding cytidine deaminase (APOBEC1) and a complementing specificity factor (ACF). This editing generates a premature termination codon and a truncated open reading frame. We demonstrate that the APOBEC1-ACF holoenzyme mediates a multifunctional cycle.

SYNCRIP (Heterogeneous nuclear ribonucleoprotein Q) is a component of C-to-U editosome complex (complex).
  Evidence (PMID 12881431; Homo sapiens): The C to U editing of apolipoprotein B (apoB) mRNA is mediated by a minimal complex composed of an RNA-binding cytidine deaminase (APOBEC1) and a complementing specificity factor (ACF). This editing generates a premature termination codon and a truncated open reading frame. We demonstrate that the APOBEC1-ACF holoenzyme mediates a multifunctional cycle.